Mechanisms underlying the inhibitory effect of Raf on DSS-induced colitis
Raffinose Ameliorates DSS-Induced Colitis in Mice by Modulating Gut Microbiota and Targeting the Inflammatory TLR4–MyD88–NF-κB Signaling Pathway. Peng Zhang, et al. Foods. 2024 Jun;13(12). PMC11203344, F11

Mechanisms underlying the inhibitory effect of Raf on DSS-induced colitis. (A) Healthy control. (B) DSS-induced colitis model. (C) Raf-pretreated colitis group. Raf significantly regulated DSS-induced dysbiosis, restoring it to a normal level. Raf downregulated the protein and gene expression of TLR4 and MyD88, thus blocking the TLR4–MyD888–NF-κB signaling pathway and thereby reducing the DSS-induced elevated levels of colitis-associated inflammatory cytokines. Lamina propria: Upward black arrows indicate an increase in content, downward black arrows indicate a decrease in content; Blood: Upward yellow arrows indicate an increase in content, downward blue arrows indicate a decrease in content

Text mining of the figure suggests these Homo sapiens genes: MUC5AC, IL6, TLR4, MYD88, NR0B1, MPZ, PMP22, ZHX2, ARAF, BRAF, RAF1, TNF, NFKB1
